MNXR121180: aldehyde dehydrogenase (NAD(+))

Reaction: NADH (MNXM10) + 2 H(+) (MNXM1) + 3-phosphooxypyruvate (MNXM541) = 2,3-dioxopropyl phosphate (MNXM5788) + NAD(+) (MNXM8) + H2O (WATER)
Mass and charge balanced.
Compounds:
- NADH (MNXM10; chebi:57945), C21H27N7O14P2, charge -2, SMILES NC(=O)C1=CN([C@@H]2O[C@H](COP(=O)([O-])OP(=O)([O-])OC[C@H]3O[C@@H](N4C=NC5=C4N=CN=C5N)[C@H](O)[C@@H]3O)[C@@H](O)[C@H]2O)C=CC1
- H(+) (MNXM1; mnx:PROTON), H, charge 1, SMILES [H+]
- 3-phosphooxypyruvate (MNXM541; chebi:18110), C3H2O7P, charge -3, SMILES O=C([O-])C(=O)COP(=O)([O-])[O-]
- 2,3-dioxopropyl phosphate (MNXM5788; chebi:58860), C3H3O6P, charge -2, SMILES O=CC(=O)COP(=O)([O-])[O-]
- NAD(+) (MNXM8; chebi:57540), C21H26N7O14P2, charge -1, SMILES NC(=O)C1=CC=C[N+]([C@@H]2O[C@H](COP(=O)([O-])OP(=O)([O-])OC[C@H]3O[C@@H](N4C=NC5=C4N=CN=C5N)[C@H](O)[C@@H]3O)[C@@H](O)[C@H]2O)=C1
- H2O (WATER; mnx:WATER), H2O, charge 0, SMILES [H]O[H]
EC numbers: 1.2.1.3 (aldehyde dehydrogenase (NAD(+)))

The same reaction in each source database:
- MetaCyc RXN-17808: hydroxypyruvaldehyde phosphate + H2O + NAD+ => 3-phosphooxypyruvate + NADH + 2 H+
- ModelSEED rxn47679: H2O + NAD + Hydroxypyruvaldehyde phosphate = NADH + 2 H+ + 3-Phosphonooxypyruvate
